Nfkbiz mouse PMID:23547114
GO-CAM causal activity model. Organism: Mus musculus.

Activities:
1. activity of Nfkbiz [mutant phenotype: PMID 23547114]
   part of: protein secretion [PMID 23547114]
2. activity of Nfkbiz [mutant phenotype: PMID 23547114]
   part of: positive regulation of transcription by RNA polymerase II [PMID 23547114]
3. , enabled by RNA polymerase II cis-regulatory region sequence-specific DNA binding [direct assay: PMID 23547114]; Nfkbiz [direct assay: PMID 23547114]
4. activity of Nfkbiz [mutant phenotype: PMID 23547114]
   part of: monocyte activation [PMID 23547114]
5. activity of Nfkbiz [direct assay: PMID 23547114]
   part of: cellular response to lipopolysaccharide [PMID 23547114]

Gene products: Nfkbiz